SynGO synapse annotation of Calb2
Organism: Mus musculus
Type: Gene Ontology causal activity model
Rationale: This paper uses measurements of synaptic Ca2+ (Figure 3F) and release probability (4C) in wild-type and calretinin knock out mice. This shows elevated synaptic Ca2+ and increased transmitter release consistent with its role as an endogenous fixed buffer. 24/01/2018 Pim - A kinetic model is fitted that postulates Calretinin as a fast calcium buffer. The model is validated in Calretinin KO mice. Calretinin has 6 Ca2+-binding domains (EF hands).. Experimental description: Materials and Methods: Patch-clamp recordings were performed at 20°C-22°C on acute slices prepared from 21- to 27-day-old C57BL/6 or CR-/- mice...........................
Gene products: Calb2

Annotated activities:
1. calcium ion binding involved in regulation of presynaptic cytosolic calcium ion concentration, enabled by Calb2 [PMID 23273895]
   occurs in: parallel fiber to Purkinje cell synapse [PMID 23273895]